Relations between molecules in a Homo sapiens pathway from PathBank.
The pairs below are inferred automatically from reactions and complexes. Any citations are for those, not for the pair itself.

RFK catalyses a step that precedes the step catalysed by FLAD1 [PMID 3034893, 12623014, 16643857].
FAD is consumed under control of ENPP1 [PMID 1315502].
riboflavin is consumed under control of RFK.
hydroquinone is consumed under control of TYR.
FMN is consumed under control of ACP1, FLAD1.
FAD is used to produce adenosine 5'-monophosphate [PMID 1315502]; FMN.
Each of 1,4-benzoquinone, 6,7-dimethyl-8-(1-D-ribityl)lumazine is used to produce 7-hydroxy-6-methyl-8-(1-D-ribityl)lumazine, hydroquinone.
riboflavin is used to produce 5,6-dimethylbenzimidazole, FMN.
hydroquinone is used to produce 1,4-benzoquinone.
FMN is used to produce FAD, riboflavin.
ACP1 controls production of riboflavin.
ENPP1 controls production of adenosine 5'-monophosphate [PMID 1315502]; FMN.
FLAD1 controls production of FAD [PMID 16643857, 17049878].
RFK controls production of FMN [PMID 21308351].
TYR controls production of 1,4-benzoquinone.
1,4-benzoquinone reacts with 6,7-dimethyl-8-(1-D-ribityl)lumazine.

Genes (5): ACP1, ENPP1, FLAD1, RFK, TYR
Small molecules (9): 1,4-benzoquinone; 5,6-dimethylbenzimidazole; 6,7-dimethyl-8-(1-D-ribityl)lumazine; 7-hydroxy-6-methyl-8-(1-D-ribityl)lumazine; FAD; FMN; adenosine 5'-monophosphate; hydroquinone; riboflavin

Pathway: Riboflavin Metabolism